HMGCS1 (Homo sapiens): relations recorded in Comparative Toxicogenomics Database
This database curates links between chemicals and genes. Its gene-to-gene pairs are inferred by rule, often only because both genes are linked to the same chemical, so the cited papers may not show a direct effect.

HMGCS1 has its expression controlled by INS [PMID 28628672]; NAT10 [PMID 35877022]; NLRP3 [PMID 36423729]; NOG [PMID 27188386]; PPARG [PMID 12044893]; TP53 [PMID 26512780].
HMGCS1 has its state changed by ABCB1 [PMID 25728017, 28903495]; ALAD [PMID 16341691, 19515364, 20510440, 28903495, 30025905, 30081045]; ALDH2 [PMID 28212632, 28903495]; BACH1 [PMID 28903495, 36096218]; GCLM [PMID 25728017, 28903495]; GSTT1 [PMID 25728017, 28903495]; HECTD4 [PMID 28212632, 28903495]; MT2A [PMID 22005883, 28903495]; MYL2 [PMID 28212632, 28903495]; OGA; SLC11A2 [PMID 25483413, 28903495]; SLC4A7 [PMID 17687451, 28903495]; STIM1 [PMID 24953315, 28903495]; TRPC1 [PMID 24953315, 28903495]; VDR [PMID 19515364, 20692022, 23433214, 28903495].
HMGCS1 is affected by (-)-epigallocatechin 3-gallate [PMID 22079256, 32512070]; 1,1,1-Trichloro-2-(o-chlorophenyl)-2-(p-chlorophenyl)ethane [PMID 18204070]; 17beta-estradiol [PMID 19167446]; 17beta-hydroxy-17-methylestra-4,9,11-trien-3-one [PMID 17152098]; 17beta-hydroxy-5alpha-androstan-3-one [PMID 29458080, 29581250]; 2,2',4,4'-Tetrabromodiphenyl ether [PMID 30202865, 30294300]; 2,2'-Dihydroxy-4-methoxybenzophenone [PMID 32407875]; 2,3,7,8-tetrachlorodibenzodioxine [PMID 18295293, 18336851, 20106945, 21632981, 21998131, 22977169 and 4 more]; 2-methylcholine [PMID 21179406]; 22-Hydroxycholesterol [PMID 19426978]; 3-isobutyl-1-methyl-7H-xanthine [PMID 28628672]; 4,4'-sulfonyldiphenol [PMID 28628672, 31601247]; 5-aza-2'-deoxycytidine [PMID 19194470]; 8-Br-cAMP [PMID 22079614]; Archazolid B [PMID 25218289]; Arsenic Trioxide [PMID 27829220]; Bisphenol B [PMID 34186270]; CGP 52608 [PMID 28238834]; CGS-21680 [PMID 30825513]; Citalopram [PMID 16324787]; Citalopram analog [PMID 16324787]; Ganoderic acid A [PMID 29852127]; Lactic Acid [PMID 30851411]; N(alpha)-methyl-L-tryptophan [PMID 31054353]; N-nitrosodimethylamine [PMID 17547211].
HMGCS1 is affected by O-methyleugenol [PMID 32234424]; Resveratrol [PMID 22153697, 23557933, 30825513]; Silver [PMID 26014281]; Yessotoxin [PMID 30679557]; Zinc deficiency [PMID 18593933]; aflatoxin B1 [PMID 19770486, 20106945, 21641981, 22100608, 27153756]; all-trans-retinoic acid [PMID 15498508, 15894607, 20530235, 33167477]; amitriptyline [PMID 16324787]; aristolochic acid A [PMID 33212167]; arsenite(3-) [PMID 23974009]; avobenzone [PMID 31016361, 32407875]; azaspiracid [PMID 28939011]; beauvericin [PMID 31100301]; benzo[a]pyrene [PMID 16269432, 19770486, 20064835, 20106945, 20713471, 21632981 and 3 more]; benzo[a]pyrene diol epoxide I [PMID 19150397]; benzo[b]fluoranthene [PMID 16269432]; beta-naphthoflavone [PMID 22234961]; betulin [PMID 27378817]; bisphenol A [PMID 15901920, 21786754, 26982218, 27979917, 30903817, 32145629 and 2 more]; bisphenol F [PMID 31601247]; bupropion [PMID 16324787]; butan-1-ol [PMID 29432896]; cadmium sulfate [PMID 18654764]; caffeine [PMID 25868845, 30825513, 35688186]; calcitriol [PMID 21592394].
HMGCS1 is affected by cannabidiol [PMID 34122009]; celastrol [PMID 17010675]; chenodeoxycholic acid [PMID 31437187]; chloropicrin [PMID 26352163]; chlorpromazine [PMID 17052361]; cisplatin [PMID 27594783]; clomipramine [PMID 16324787]; clozapine [PMID 16027736, 17052361]; cobalt dichloride [PMID 18654764]; colforsin daropate hydrochloride [PMID 30825513]; copper(II) chloride [PMID 34921933]; copper(II) sulfate [PMID 19549813]; coumarin [PMID 35688186]; crizotinib [PMID 23707608]; crocidolite asbestos [PMID 25351596]; cyclophosphamide [PMID 24356939]; cyclosporin A [PMID 19770486, 20106945, 24356939, 25562108, 27989131]; cylindrospermopsin [PMID 24921660]; dexamethasone [PMID 12782123, 28628672]; dibenzo[a,l]pyrene [PMID 16269432]; dicrotophos [PMID 28302478]; diethylstilbestrol [PMID 36621641]; dorsomorphin [PMID 27188386]; enniatin [PMID 31100301]; entinostat [PMID 26272509, 27188386].
HMGCS1 is affected by enzyme inhibitor [PMID 23301498]; ethanol [PMID 29432896]; ethyl methanesulfonate [PMID 23649840]; fingolimod hydrochloride [PMID 24356939]; fluoxetine [PMID 16324787, 37386098]; formaldehyde [PMID 23649840]; fulvestrant [PMID 31601247]; gedunin [PMID 17010675]; haloperidol [PMID 16027736, 17052361, 29458080]; hexachlorocyclohexane [PMID 24356939]; hydrogen peroxide [PMID 18032389, 20044591]; imipramine [PMID 16324787]; indometacin [PMID 28628672]; iron dichloride [PMID 35984750]; isobutanol [PMID 29432896]; isoflavones [PMID 17374662]; isoquercitrin [PMID 18032389]; isotretinoin [PMID 20436886]; ivermectin [PMID 32959892]; lead(0) [PMID 28903495]; lead(II) chloride [PMID 18654764]; lucanthone [PMID 21148553]; mercury dibromide [PMID 26272509, 27188386]; methyl methanesulfonate [PMID 23649840]; methylarsonous acid [PMID 24625837].
HMGCS1 is affected by methylisothiazolinone [PMID 31629900]; methylmercury chloride [PMID 28001369]; methylparaben [PMID 31745603]; mirtazapine [PMID 16324787]; naphthoquinone [PMID 23811387]; nickel atom [PMID 23195993]; nickel sulfate [PMID 22714537]; obeticholic acid [PMID 27939613]; octocrylene [PMID 34864131]; olanzapine [PMID 17052361]; oleic acid [PMID 36423729]; oxybenzone [PMID 32407875]; p-chloromercuribenzoic acid [PMID 26272509, 27188386]; paracetamol [PMID 15084756, 21420995, 29067470, 32479839, 33387578]; perfluorobutanesulfonic acid [PMID 35337807]; perfluorobutyric acid [PMID 35337807]; perfluorodecanoic acid [PMID 35337807, 36423729]; perfluorododecanoic acid [PMID 35337807]; perfluoroheptanoic acid [PMID 35337807]; perfluorohexanesulfonic acid [PMID 35337807]; perfluorohexanoic acid [PMID 35337807]; perfluorononanoic acid [PMID 32588087]; perfluorooctane-1-sulfonic acid [PMID 19162173, 32588087, 36864359]; perfluorooctanesulfonamide [PMID 35337807]; perfluorooctanoic acid [PMID 17681415, 19429403, 23427857, 23978341, 25092180, 30657992 and 2 more].
HMGCS1 is affected by perfluoropentanoic acid [PMID 35337807]; perfluoroundecanoic acid [PMID 35337807]; phenylmercury acetate [PMID 26272509, 27188386]; phenylpropanolamine [PMID 27756839]; phorbol 13-acetate 12-myristate [PMID 12044893]; pioglitazone [PMID 12044893]; potassium chromate [PMID 22079256]; potassium dichromate [PMID 23718831]; prednisolone [PMID 24356939]; progesterone [PMID 18070364, 23012394]; propanal [PMID 26079696]; propanil [PMID 24356939]; propiconazole [PMID 28970091, 36291160]; quercetin [PMID 19729006, 21632981]; silicon dioxide [PMID 19073995, 25351596]; sodium arsenite [PMID 16507463, 24176670, 30528433, 34032870]; sulfluramid [PMID 35337807]; sunitinib [PMID 23707608, 31533062]; tamibarotene [PMID 15498508]; tebuconazole [PMID 36291160]; testosterone [PMID 16579987, 21592394]; thapsigargin [PMID 22378314, 29453283]; torkinib [PMID 30679557]; troglitazone [PMID 12044893, 25572481, 28973697]; tunicamycin [PMID 22378314, 29453283].
HMGCS1 is affected by valproic acid [PMID 17292431, 17963808, 23179753, 25192806, 25979313, 27188386 and 3 more]; vorinostat [PMID 27188386]; zearalenone [PMID 25424538]; ziprasidone [PMID 17052361]; zoledronic acid [PMID 24714768].
HMGCS1 is in a complex with RORA.